RIL-StEp: epistasis analysis of rice recombinant inbred lines reveals candidate interacting genes that control seed hull color and leaf chlorophyll content
RIL-StEp: epistasis analysis of rice recombinant inbred lines reveals candidate interacting genes that control seed hull color and leaf chlorophyll content. Toshiyuki Sakai, et al. G3 (Bethesda). 2021 Jul;11(7):jkab130. PMC8496299, F5

Simplified scheme of the pathways related to rice seed hull color as hypothesized in the present study. This figure summarizes the biological functions of BH4, Phr1, and IBF1 in rice seed hull color. BH4 encodes a tyrosine transporter () and Phr1 encodes a polyphenol oxidase (). These genes are related to melanin biosynthesis pathway. IBF1 inhibits flavonoid biosynthesis as a suppressor (). Thick black arrows indicate biosynthesis pathways of pigments and thin black arrows indicate genes and proteins involved in their synthesis.
